Organism: Bacillus subtilis 168
Source: DBTBS 4.1

Genes; Synonyms; Direction; Genome position; function, COG ID and conserved groups, where given
rnc; rncS; +; 1665710..1666459; COG0571K; rnc-BAC rnc-STA rnc-STR rnc-BAC rnc-STR
smc; ylqA; +; 1666560..1670120; COG1196D; x1416-OYP
ftsY; srb; +; 1670140..1671129; COG0552U; ftsY-BAC
Operon evidence: Northern blotting (5.5 kb transcript)
Reference: Oguro A, et al. (1995), Kakeshita H, et al. (2000)
Comments: Internal promoter, 705 bp upstream from the ftsY translation start site, inside the smc gene, leading to a 1.7 kb monocistronic ftsY transcript.
Binding factor
Regulation; Location; Absolute position; Binding seq.(cis-element); Experimental evidence
SigA; Promoter; ND; ND; ND
Kakeshita H, et al. (2000): NB
GerE; Positive; -83:-62; 1669339..1669370; AAGAAGTCAAACTTGGACGAATGGAAGTCGAG
Kakeshita H, et al. (2000): PE NB
GerE; Positive; -143:-111; 1669289..1669320; GAAAGAAATGAAACGCCTGTATAAACAAAAAA
Kakeshita H, et al. (2000): PE NB
SigK; Promoter; -50:+5; 1669382..1669436; ACTCCAATACTTACGGGAGGAATACAGCTTGTCCTTTGAGGGGGCAAAAGAGAAA
Kakeshita H, et al. (2000): PE
Terminator sequence; Absolute position; Position from stop codon; Free energy [kcal/mol]
Downstream of
AAAAAGGCCCCAACATCTTGGGGCCTTTTTCTTTTTTATC >>>>>>>> <<<<<<<<
ftsY

Regulated operon: rnc-smc-ftsY
